Potential implication of proprotein convertase subtilisin/kexin type 9 (PCSK9) in amyloid B (AB) clearance in Alzheimer’s disease (AD)
Proprotein Convertase Subtilisin/Kexin Type 9, Brain Cholesterol Homeostasis and Potential Implication for Alzheimer’s Disease. Maria Pia Adorni, et al. Front Aging Neurosci. 2019;11:120. PMC6538876, F1

Potential implication of proprotein convertase subtilisin/kexin type 9 (PCSK9) in amyloid β (Aβ) clearance in Alzheimer’s disease (AD). LDL receptor-related protein 1 (LRP1), expressed in microglia, neurons, astrocytes and pericytes, and CD36, mainly present in microglia, are the two main lipoprotein receptors involved in Aβ clearance and are potentially targeted by PCSK9. (1) LRP1 may also influence the production of Aβ from amyloid precursor protein (APP) in neurons through a direct protein-protein interaction or competition with the α/β-secretase cleavage of APP. (2) Once Aβ is released into the extracellular space in the brain can form amyloid plaques or oligomers and LRP1 or CD36 can mediate its cellular uptake by neurons, microglia, astrocytes, vascular smooth muscle cells, pericytes and endothelial cells. (3) A portion of Aβ may be transported through LRP1 at the blood-brain barrier (BBB) and reversed into the blood, thus PCSK9 may also interfere with this process. (4) Both LRP1 and CD36 expressed in the liver might also help the clearance of Aβ from the blood, and PCSK9 may affect this pathway by reducing their expression levels in hepatocytes. (5) Apolipoprotein E (ApoE), which is mainly produced and secreted from astrocytes in the brain, is lipidated by ATP binding cassette transporters A1 (ABCA1) to supply cholesterol/lipids to neurons and other cells through LRP1 and CD36. PCSK9 has been shown to downregulate the expression of ABCA1, thus opening to a possible modulation of the release of ApoE containing lipoproteins and thus LRP1- or CD36-mediated Aβ metabolism. Indeed, ApoE isoforms may affect LRP1-mediated Aβ metabolism by directly interacting with Aβ or competing with Aβ for receptor binding. (6) ApoE lipoprotein may also interact with PCSK9 hence influencing its action on LRP1 and CD36.

Text mining of the figure suggests these Homo sapiens genes: ABCA1, PCSK9, LRP1, APOE, CD36
